CRK7 subfamily
Class: enzyme

Members:
cyclin dependent kinase 12: CDK12 (cyclin dependent kinase 12)
cyclin dependent kinase 13: CDK13 (cyclin dependent kinase 13)